Organism: Gallus gallus
Source: PhosphoSitePlus regulatory sites

Modified sites with a known effect (1):
- Y1186 phosphorylation: KDETFGEyRSLESEA | domain Bravo_FIGEY | function: intracellular localization | note: Alanine mutation directs protein to apical part of MDCK cells;  phosphorylation functions in the sort of protein to basolateral surface. | PMID 16087710

Protein: L1CAM (L1 cell adhesion molecule)
Protein type: Cell adhesion; Membrane protein, integral
UniProt: Q90933
